D-Glucose 6-phosphate sodium salt (cpd30711) in ModelSEED biochemistry

Formed in:
- D-Glucose 6-phosphate sodium salt [inside] <=> D-Glucose 6-phosphate sodium salt [outside] (rxn39217)